# LHCGR
Organism: Homo sapiens
Protein name: Lutropin-choriogonadotropic hormone receptor

Ligands in cell-cell communication lists:
- LHB (Lutropin subunit beta): listed by CellChatDB (via LIANA), CellChatDB v2, CellPhoneDB (via LIANA), CellPhoneDB v5, CellTalkDB, Cellinker (via LIANA), ConnectomeDB2025, Guide to Pharmacology (via LIANA), HPMR (via LIANA), LIANA consensus, LRdb, NicheNet v1, NicheNet v2, OmniPath ligrecextra, Pavlicev 2017, Qiao 2014, Ramilowski 2015, connectomeDB2020, iTALK; LHB signalling; secreted signaling; KEGG: hsa04080; ligand-receptor; secreted ligand; literature supported; stimulation; PMID 1922095, 3470775, 12727981, 10446903
- CGA (Glycoprotein hormones alpha chain): listed by Baccin 2019 (via LIANA), CellCall (via LIANA), CellChatDB (via LIANA), CellChatDB v2, CellPhoneDB (via LIANA), CellTalkDB, Cellinker (via LIANA), ConnectomeDB2025, Guide to Pharmacology (via LIANA), LIANA consensus, LRdb, NicheNet v1, NicheNet v2, OmniPath ligrecextra, Qiao 2014, Ramilowski 2015, connectomeDB2020, iTALK; LHB signalling; secreted signaling; KEGG: hsa04080; secreted ligand; literature supported; stimulation; PMID 1922095, 10342833, 12727981, 34552239
- GNAS (Protein ALEX): listed by CellTalkDB, Cellinker (via LIANA), EMBRACE (via LIANA), LIANA consensus, LRdb, NicheNet v2, OmniPath ligrecextra, Ramilowski 2015, connectomeDB2020, iTALK; secreted ligand; literature supported; PMID 10493819
- GNAI2 (Guanine nucleotide-binding protein G(i) subunit alpha-2): listed by CellTalkDB, Cellinker (via LIANA), EMBRACE (via LIANA), LIANA consensus, LRdb, OmniPath ligrecextra, Ramilowski 2015, connectomeDB2020, iTALK; plasma membrane ligand; literature supported; PMID 10493819
- CGB3 (Choriogonadotropin subunit beta 3): listed by CellTalkDB, ConnectomeDB2025, LRdb, NicheNet v2, OmniPath ligrecextra, connectomeDB2020; secreted ligand; stimulation; PMID 24554412, 10446903, 12727981, 1922095, 2254302, 26441830, 34552239
- CGB: listed by Pavlicev 2017, Qiao 2014, Ramilowski 2015, iTALK; literature supported
- CGB5: listed by CellTalkDB, ConnectomeDB2025, Qiao 2014; PMID 26441830, 12727981
- CGB8: listed by ConnectomeDB2025, Guide to Pharmacology (via LIANA), LIANA consensus; PMID 12727981, 1922095
- CGA+LHB: listed by CellPhoneDB v5, OmniPath ligrecextra; Signaling by Choriogonadotropin; ligand-receptor; stimulation
- CGB7 (Choriogonadotropin subunit beta 7): listed by ConnectomeDB2025, NicheNet v2; PMID 12727981
- LOC101059948: listed by Baccin 2019 (via LIANA), NicheNet v2
- ADCYAP1 (Pituitary adenylate cyclase-activating polypeptide): listed by NicheNet v1; predicted
- ADM (Pro-adrenomedullin): listed by NicheNet v1; predicted
- ADM2 (Protein ADM2): listed by NicheNet v1; predicted
- AVP (Vasopressin-neurophysin 2-copeptin): listed by NicheNet v1; predicted
- CALCA (Calcitonin gene-related peptide 1): listed by NicheNet v1; predicted
- CALCB (Calcitonin gene-related peptide 2): listed by NicheNet v1; predicted
- CGA+CGB1: listed by OmniPath ligrecextra
- CGA+CGB2: listed by OmniPath ligrecextra
- CGA+CGB3: listed by OmniPath ligrecextra
- CGA+CGB7: listed by OmniPath ligrecextra
- CGB1 (Choriogonadotropin subunit beta variant 1): listed by ConnectomeDB2025; PMID 12727981
- CGB1+CGA: listed by CellPhoneDB v5; Signaling by Choriogonadotropin; ligand-receptor
- CGB2 (Choriogonadotropin subunit beta variant 2): listed by ConnectomeDB2025; PMID 12727981
- CGB2+CGA: listed by CellPhoneDB v5; Signaling by Choriogonadotropin; ligand-receptor
- CGB3+CGA: listed by CellPhoneDB v5; Signaling by Choriogonadotropin; ligand-receptor
- CGB7+CGA: listed by CellPhoneDB v5; Signaling by Choriogonadotropin; ligand-receptor
- CRH (Corticotropin-releasing hormone): listed by NicheNet v1; predicted
- FSHB (Follitropin subunit beta): listed by NicheNet v1; predicted
- GCG (Pro-glucagon): listed by NicheNet v1; predicted
- GHRH (Somatoliberin): listed by NicheNet v1; predicted
- GIP (Gastric inhibitory polypeptide): listed by NicheNet v1; predicted
- IAPP (Islet amyloid polypeptide): listed by NicheNet v1; predicted
- INSL3 (Insulin-like 3): listed by NicheNet v1; predicted
- NPS (Neuropeptide S): listed by NicheNet v1; predicted
- POMC (Pro-opiomelanocortin): listed by NicheNet v1; predicted
- PTH (Parathyroid hormone): listed by NicheNet v1; predicted
- PTH2 (Tuberoinfundibular peptide of 39 residues): listed by NicheNet v1; predicted
- PTHLH (Parathyroid hormone-related protein): listed by NicheNet v1; predicted
- RLN1 (Prorelaxin H1): listed by NicheNet v1; predicted
- RLN2 (Prorelaxin H2): listed by NicheNet v1; predicted
- RLN3 (Relaxin-3): listed by NicheNet v1; predicted
- SCT (Secretin): listed by NicheNet v1; predicted
- TSHB (Thyrotropin subunit beta): listed by NicheNet v1; predicted
- VIP (VIP peptides): listed by NicheNet v1; predicted